Organism: Homo sapiens

Complexes listed under this subunit:
1. DHEAsulfate_bySULT1E1: [this subunit] x2 [CellChatDB, CellPhoneDB, PDB; PDB:4jvm, PDB:1g3m, PDB:4jvn, PDB:4jvl, PDB:1hy3]

Subunit: SULT1E1